Reaction: 2 2-(3,4-Dioxocyclohexa-1,5-dien-1-yl)propionic acid (MNXM165655) + 2 H2O (WATER) = 2 3-(3,4-dihydroxyphenyl)propanoate (MNXM3476) + O2 (MNXM735438)
Not balanced or not checked.

The same reaction in each source database:
- SABIO-RK: O2 + 2 3,4-Dihydroxyphenyl propionic acid = 2 H2O + 2 2-(3,4-Dioxocyclohexa-1,5-dien-1-yl)propionic acid

Names: tyrosinase
EC numbers: 1.14.18.1 (tyrosinase)
Source identifiers: SABIO-RK 11655
MetaNetX MNXR130684
